# disintegrin and metalloproteinase domain-containing protein 15
KEGG ortholog K06836
Symbol: ADAM15
EC: 3.4.24.-

## Functional classification
- KEGG Orthology (KO) > Brite Hierarchies > Protein families: metabolism > Peptidases and inhibitors
- Peptidases and inhibitors > Metallo peptidases > Family M12: astacin/adamalysin family

## Genes in model organisms
- Homo sapiens (human): ADAM15
- Mus musculus (house mouse): Adam15
- Rattus norvegicus (rat): Adam15
- Danio rerio (zebrafish): adam15

## References
- Charrier L et al. ADAM-15 inhibits wound healing in human intestinal epithelial cell monolayers. Am J Physiol Gastrointest Liver Physiol 288:G346-53 (2005) doi:10.1152/ajpgi.00262.2004
